benzotriazole
Danio rerio, Comparative Toxicogenomics Database, MeSH C012771

Benzotriazole analog results in decreased expression of mRNA:
- a2m2e, aldob, apoa2, bhmt, c3a.1, ctrb.1, diabloa, f13a1a.1, fetub, fga, fgb, fgg, fn1b, mkrn4, nr1d1, nr1d4b, pck2 (PMID 30315675)

Benzotriazole analog results in increased expression of mRNA:
- grk4, mgst1.1, slc6a3 (PMID 30315675)

Benzotriazole results in increased expression of mRNA:
- arnt2 (PMID 24642098)
